Transcription factor: STAT1 (signal transducer and activator of transcription 1)
Species: Homo sapiens
Database: HTRIdb
Content: experimentally verified transcription factor binding to human genes, grouped by technique and paper

Chromatin Immunoprecipitation, PMID 18566411 (1):
FCGRT

Electrophoretic Mobility Shift Assay, PMID 10773351 (1):
- CD86 (CD86 molecule)

Electrophoretic Mobility Shift Assay, PMID 15624698 (1):
- CSF1 (colony stimulating factor 1)

Electrophoretic Mobility Shift Assay, PMID 17069755 (1):
TRIM25

Electrophoretic Mobility Shift Assay, PMID 19393742 (1):
NR1H4

Electrophoretic Mobility Shift Assay, PMID 7957928 (1):
- ICAM1 (intercellular adhesion molecule 1)

Electrophoretic Mobility Shift Assay, PMID 8647845 (1):
- IRF1 (interferon regulatory factor 1)

Electrophoretic Mobility Shift Assay, PMID 8702722 (1):
HLA-E

Electrophoretic Mobility Shift Assay, PMID 8770944 (1):
- FOS (Fos proto-oncogene, AP-1 transcription factor subunit)
